# inhibitor of nuclear factor kappa B kinase subunit beta
Class: enzyme
Family: IKK family
Genes: human IKBKB; mouse Ikbkb; rat Ikbkb

Ligands:
- BMS-345541 (allosteric modulator, negative; pKd 6.9; human; PMID 22037378)
- BMS-345541 (allosteric modulator, negative; pIC50 6.5; human; PMID 12403772)
- BI605906 (inhibitor, inhibition; pIC50 7.6; human)
- IKK-2 inhibitor IV (inhibitor, inhibition; pIC50 7.8; human; PMID 15316093)
- IKK-beta inhibitor R-28 (inhibitor, inhibition; pIC50 8.1; human; PMID 30613320)
- LASSBio-1524 (inhibitor, inhibition; PMID 32546529)
- MLN-120B (inhibitor, inhibition, selective; pIC50 7.2; human; PMID 16525037)
- PHA-408 (inhibitor, inhibition, selective; pIC50 7.4; human; PMID 19168710)
- compound 47 [PMID: 28737909] (inhibitor, inhibition; pKi 5.6; human; PMID 28737909)